Relations of Homo sapiens LINC00705 in Comparative Toxicogenomics Database, through Pathway Commons

LINC00705 is affected by (+)-catechin [PMID 24763279]; valproic acid [PMID 29154799].